Panel (A): Mechanisms of drug inhibition on cellular pathways
Reuse of Molecules for Glioblastoma Therapy. Abigail Koehler, et al. Pharmaceuticals (Basel). 2021 Feb;14(2):99. PMC7912673, F1

Panel (A): Mechanisms of drug inhibition on cellular pathways. (Letrozole). Aromatase catalyzes the conversion of androgens to estrogens by aromatization of the A-ring. A-ring structure of androgens is noted by the red star. (CellCept) GTP synthesis increases cell anabolism through upregulation of inosine monophosphate dehydrogenase, IMPDH, the rate-limiting enzyme of the GTP nucleotide synthesis pathway [,]. IMPDH is inhibited by CellCept. (BMS-777607 and LY-2584702) Shown is the canonical oncogenic kinase signaling pathway downstream of TAM receptor, Axl. PTEN deficiency is depicted by transparency. (Imipramine Blue) Imipramine Blue, shown here in schematic, is thought to have an effect on cell migration due to its ability to inhibit NADPH oxidase, which catalyzes electron transfer to oxygen from NADPH, thereby limiting actin fiber formation. Importantly, O2− inhibits transcription factors critical to cell survival, including PTEN, Iκ-B, p53 []. (Verteporfin) Verteporfin can act as an inhibitor of the Yes-associated protein (YAP) and PDZ-binding motif (TAZ) family transcriptional coactivators [], which have roles in the Hippo and RTK signaling pathways. Verteporfin disrupts the interaction between YAP and TEAD transcription factors, which regulate the Hippo signaling pathway. Panel (B): Chemical structure of the molecules discussed above.

Candidate Homo sapiens genes, from OCR of the figure and alias matching: PTEN, TSC2, TSC1, RHEB
